Ortholog: extracellular respiratory system surface decaheme cytochrome c component MtrF
KEGG ortholog K28383
Symbol: mtrF
